A compound

Properties:
  Formula: C19H24O5
  Exact mass: 332.1624
  Mol weight: 332.39

Reactions:
  this compound + 2-Oxoglutarate + Oxygen <=> Gibberellin A1 + Succinate + CO2 (R03009, EC 1.14.11.15)
  Gibberellin A19 + 2 2-Oxoglutarate + 2 Oxygen <=> this compound + 3 CO2 + 2 Succinate + H2O (R03807, EC 1.14.11.12)
  this compound + 2-Oxoglutarate + Oxygen <=> Gibberellin A29 + Succinate + CO2 (R03809, EC 1.14.11.13)
  Gibberellin A9 <=> this compound (R06332)
  this compound <=> Gibberellin A5 (R06346, EC 1.14.11.-)

Pathways:
  Diterpenoid biosynthesis (map00904)
  Metabolic pathways (map01100)
  Biosynthesis of secondary metabolites (map01110)

Modules:
  Gibberellin A4/A1 biosynthesis, plants, GA12/GA53 => GA4/GA1 (M00928)

Classification:
  Lipids > PR  Prenol lipids > PR01 Isoprenoids > PR0104 C20 isoprenoids (diterpenes) > PR010417 Gibberellins
  Phytochemical compounds > Terpenoids > Diterpenoids (C20) > Gibberellins

This compound is Gibberellin A20.
KEGG compound C02035
Also called: Gibberellin 20

Cross-references:
  CAS: 19143-87-4
  PubChem: 5128
  ChEBI: 27742
  LIPIDMAPS: LMPR0104170004
  KNApSAcK: C00000020
  NIKKAJI: J4.750C
